cefoselis
Homo sapiens, Comparative Toxicogenomics Database, MeSH C079769

Interactions in context:
- cefoselis inhibits the reaction [SLC22A6 protein results in increased uptake of p-Aminohippuric Acid] (PMID 16098483)
- cefoselis inhibits the reaction [SLC22A8 protein results in increased uptake of estrone sulfate] (PMID 16098483)
- SLC22A8 protein results in increased uptake of cefoselis (PMID 16098483)
